Idh2 (MGI:MGI:96414)
GO-CAM causal activity model. Organism: Mus musculus.

Annotated activities:
- Idh2 has isocitrate dehydrogenase (NADP+) activity [direct assay: PMID 18275837, PMID 7323947]
Other statements:
- Idh2 (located in cytosol) [direct assay: PMID 18275837]
- Idh2 (located in mitochondrial inner membrane) [high throughput direct assay: PMID 12865426]
- Idh2 (located in mitochondrion (part of brain)) [high throughput direct assay: PMID 14651853]
- Idh2 (located in mitochondrion (part of heart)) [high throughput direct assay: PMID 14651853]
- Idh2 (located in mitochondrion (part of liver)) [high throughput direct assay: PMID 14651853]
- Idh2 (located in mitochondrion (part of metanephros)) [high throughput direct assay: PMID 14651853]
- Idh2 (located in mitochondrion) [high throughput direct assay: PMID 18614015]
- Idh2 (located in peroxisome) [direct assay: PMID 18275837]
- isocitrate dehydrogenase (NADP+) activity